Adsorbed diphtheria-tetanus combined toxoid (JP18)
KEGG drug D05257

## Properties
  Component: Diphtheria toxoid, Tetanus toxoid

## Efficacy
  Toxoid

## Classification
  Anatomical Therapeutic Chemical (ATC) classification > J ANTIINFECTIVES FOR SYSTEMIC USE > J07 VACCINES > J07A BACTERIAL VACCINES > J07AM Tetanus vaccines > J07AM51 Tetanus toxoid, combinations with diphtheria toxoid
  Therapeutic category of drugs in Japan > 6  Agents against pathologic organisms and parasites > 63  Biological preparations > 636  Mixed biological preparations > 6361  Vaccine and toxoid mixtures
  Drugs listed in the Japanese Pharmacopoeia > Chemicals

## Comment
  Therapeutic category: 6361
  ATC code: J07AM51
  Product: D05257<JP>

## Cross-references
  PubChem: 17398260
